Diisotetradecanoylphosphatidylethanolamine (cpd15697) in ModelSEED biochemistry

formula C33H66NO8P, charge 0, mass 635.0

Formed in:
- 2 H+ + Diisotetradecanoylphosphatidylserine <=> CO2 + Diisotetradecanoylphosphatidylethanolamine (rxn10234, EC 4.1.1.65)
Consumed in:
- 0.01816 phosphatidylethanolamine ditetradecanoyl + 0.07327 phosphatidylethanolamine dihexadecanoyl + 0.02483 phosphatidylethanolamine dioctadecanoyl + 0.005699 Phosphatidylglycerol ditetradecanoyl + 0.02308 Phosphatidylglycerol dihexadecanoyl + 0.007846 Phosphatidylglycerol dioctadecanoyl + 0.05369 Diisoheptadecanoylphosphatidylethanolamine + 0.1262 Dianteisoheptadecanoylphosphatidylethanolamine + 0.008684 Diisotetradecanoylphosphatidylethanolamine + 0.1459 Diisopentadecanoylphosphatidylethanolamine + 0.2473 Dianteisopentadecanoylphosphatidylethanolamine + 0.0341 Diisohexadecanoylphosphatidylethanolamine + 0.008709 Triglucosyl-1,2 dipalmitoylglycerol + 0.002095 Triglucosyl-1,2 dimyristoylglycerol + 0.003029 Triglucosyl-1,2 distearoylglycerol + 0.006468 Triglucosyl-1,2 diisoheptadecanoylglycerol + 0.0152 Triglucosyl-1,2 dianteisoheptadecanoylglycerol + 0.001002 Triglucosyl-1,2 diisotetradecanoylglycerol + 0.0171 Triglucosyl-1,2 diisopentadecanoylglycerol + 0.02897 Triglucosyl-1,2 dianteisopentadecanoylglycerol + 0.004053 Triglucosyl-1,2 diisohexadecanoylglycerol + 0.01694 Diisoheptadecanoylphosphatidylglycerol + 0.03982 Dianteisoheptadecanoylphosphatidylglycerol + 0.002726 Diisotetradecanoylphosphatidylglycerol + 0.04589 Diisopentadecanoylphosphatidylglycerol + 0.07776 Dianteisopentadecanoylphosphatidylglycerol + 0.01074 Diisohexadecanoylphosphatidylglycerol + 0.01447 Diglucosyl-1,2 dipalmitoylglycerol + 0.003517 Diglucosyl-1,2 dimyristoylglycerol + 0.004989 Diglucosyl-1,2 distearoylglycerol + 0.0107 Diglucosyl-1,2 diisoheptadecanoylglycerol + 0.02515 Diglucosyl-1,2 dianteisoheptadecanoylglycerol + 0.001682 Diglucosyl-1,2 diisotetradecanoylglycerol + 0.02855 Diglucosyl-1,2 diisopentadecanoylglycerol + 0.04838 Diglucosyl-1,2 dianteisopentadecanoylglycerol + 0.006735 Diglucosyl-1,2 diisohexadecanoylglycerol + 0.01119 Monoglucosyl-1,2 dipalmitoylglycerol + 0.00276 Monoglucosyl-1,2 dimyristoylglycerol + 0.003807 Monoglucosyl-1,2 distearoylglycerol + 0.008216 Monoglucosyl-1,2 diisoheptadecanoylglycerol + 0.01931 Monoglucosyl-1,2 dianteisoheptadecanoylglycerol + 0.00132 Monoglucosyl-1,2 diisotetradecanoylglycerol + 0.02224 Monoglucosyl-1,2 diisopentadecanoylglycerol + 0.03768 Monoglucosyl-1,2 dianteisopentadecanoylglycerol + 0.005208 Monoglucosyl-1,2 diisohexadecanoylglycerol + 0.002845 Palmitoyllysylphophatidylglycerol + 0.0006934 Myristoyllysylphophatidylglycerol + 0.0009777 Stearoyllysylphophatidylglycerol + 0.0021 Isoheptadecanoyllysylphophatidylglycerol + 0.004935 Anteisoheptadecanoyllysylphophatidylglycerol + 0.0003316 Isotetradecanoyllysylphophatidylglycerol + 0.005621 Isopentadecanoyllysylphophatidylglycerol + 0.009523 Anteisopentadecanoyllysylphophatidylglycerol + 0.001324 Isohexadecanoyllysylphophatidylglycerol + 0.0005977 Palmitoylcardiolipin (B. subtilis) + 0.0001484 Myristoylcardiolipin (B. subtilis) + 0.0002022 Stearoylcardiolipin (B. subtilis) + 0.0004375 Isoheptadecanoylcardiolipin (B. subtilis) + 0.001028 Anteisoheptadecanoylcardiolipin (B. subtilis) + 0.001192 Isopentadecanoylcardiolipin (B. subtilis) + 0.002019 Anteisopentadecanoylcardiolipin (B. subtilis) + 0.0002781 Isohexadecanoylcardiolipin (B. subtilis) <=> Lipid composition of B. subtilis (rxn10201)
- 6.06e-05 phosphatidylethanolamine ditetradecanoyl + 5.57e-05 phosphatidylethanolamine dihexadecanoyl + 5.15e-05 phosphatidylethanolamine dioctadecanoyl + 5.78e-05 Phosphatidylglycerol ditetradecanoyl + 5.33e-05 Phosphatidylglycerol dihexadecanoyl + 4.95e-05 Phosphatidylglycerol dioctadecanoyl + 5.35e-05 Diisoheptadecanoylphosphatidylethanolamine + 5.35e-05 Dianteisoheptadecanoylphosphatidylethanolamine + 6.06e-05 Diisotetradecanoylphosphatidylethanolamine + 5.8e-05 Diisopentadecanoylphosphatidylethanolamine + 5.8e-05 Dianteisopentadecanoylphosphatidylethanolamine + 5.57e-05 Diisohexadecanoylphosphatidylethanolamine + 5.14e-05 Diisoheptadecanoylphosphatidylglycerol + 5.14e-05 Dianteisoheptadecanoylphosphatidylglycerol + 5.78e-05 Diisotetradecanoylphosphatidylglycerol + 5.55e-05 Diisopentadecanoylphosphatidylglycerol + 5.55e-05 Dianteisopentadecanoylphosphatidylglycerol + 5.33e-05 Diisohexadecanoylphosphatidylglycerol + 2.85e-05 Palmitoylcardiolipin (B. subtilis) + 3.11e-05 Myristoylcardiolipin (B. subtilis) + 2.63e-05 Stearoylcardiolipin (B. subtilis) + 2.74e-05 Isoheptadecanoylcardiolipin (B. subtilis) + 2.74e-05 Anteisoheptadecanoylcardiolipin (B. subtilis) + 2.97e-05 Isopentadecanoylcardiolipin (B. subtilis) + 2.97e-05 Anteisopentadecanoylcardiolipin (B. subtilis) + 2.85e-05 Isohexadecanoylcardiolipin (B. subtilis) <=> Generic lipid content (rxn11921)
- 0.0003477 Diisoheptadecanoylphosphatidylethanolamine + 0.0003937 Diisotetradecanoylphosphatidylethanolamine + 0.0003771 Diisopentadecanoylphosphatidylethanolamine + 0.0003618 Diisohexadecanoylphosphatidylethanolamine <=> Isobranched phosphatidylethanolamine (rxn12466)